EC 1.14.99.60: 3-demethoxyubiquinol 3-hydroxylase (BRENDA)
Synonyms: 2-nonaprenyl-3-methyl-6-methoxy-1,4-benzoquinol hydroxylase, 6-methoxy-3-methyl-2-(all-trans-polyprenyl)-1,4-benzoquinol 5-hydroxylase, Cat5, clk-1, CLK1, COQ7, ubiF
MetaCyc pathways: ubiquinol-10 biosynthesis (early decarboxylation); ubiquinol-10 biosynthesis (late decarboxylation); ubiquinol-6 biosynthesis (late decarboxylation); ubiquinol-6 biosynthesis from 4-aminobenzoate (yeast); ubiquinol-7 biosynthesis (early decarboxylation); ubiquinol-7 biosynthesis (late decarboxylation); ubiquinol-8 biosynthesis (early decarboxylation); ubiquinol-8 biosynthesis (late decarboxylation); ubiquinol-9 biosynthesis (early decarboxylation); ubiquinol-9 biosynthesis (late decarboxylation)
BRENDA pathways: ubiquinone biosynthesis

Kwon, O.; Kotsakis, A.; Meganathan, R. Ubiquinone (coenzyme Q) biosynthesis in Escherichia coli: identification of the ubiF gene (2000), FEMS Microbiol. Lett., 186, 157-161.
Organisms: Escherichia coli
Protein: ubiF (P75728)
Natural substrates and products: 6-methoxy-3-methyl-2-all-trans-octaprenyl-1,4-benzoquinol + a reduced electron acceptor + oxygen -> an oxidized electron acceptor + 3-demethylubiquinol-8 + H2O (the enzyme catalyzes a reaction in the ubiquinone biosynthesis pathway)
Substrates and products: 6-methoxy-3-methyl-2-all-trans-octaprenyl-1,4-benzoquinol + a reduced electron acceptor + oxygen -> an oxidized electron acceptor + 3-demethylubiquinol-8 + H2O (the ubiF mutant accumulates 2-octaprenyl-3-methyl-6-methoxy-1,4-benzoquinone. The enzyme has not been characterized biochemically)
Function: malfunction (the ubiF mutant shows poor growth on glucose and no growth on succinate, the ubiF mutant accumulates 2-octaprenyl-3-methyl-6-methoxy-1,4-benzoquinone); physiological function (the enzyme catalyzes a reaction in the ubiquinone biosynthesis pathway)
Subunits: x * 42953, calculated from sequence
Molecular weight: 42953 Da (x * 42953, calculated from sequence)
pI: 6.64 (calculated from sequence)
Names used: ubiF

Nakai, D.; Shimizu, T.; Nojiri, H.; Uchiyama, S.; Koike, H.; Takahashi, M.; Hirokawa, K.; Shirasawa, T. coq7/clk-1 regulates mitochondrial respiration and the generation of reactive oxygen species via coenzyme Q (2004), Aging Cell, 3, 273-281 .
Organisms: Mus musculus
Protein: Coq7 (P97478)
Function: physiological function (promoter-driven COQ7/CLK-1 expression providing low levels of transgene expression rescues COQ7-deficient mice from embryonic lethality. The mice show a concomitant decrease in CoQ9, mitochondrial respiratory enzyme activity and the generation of reactive oxygen species in the mitochondria)
Localisation: mitochondrion
Application: analysis (development of a mouse model with decreased coenzyme Q, CoQ, transgsgene expression of COQ7/CLK-1. The mice show a concomitant decrease in CoQ9, mitochondrial respiratory enzyme activity and the generation of reactive oxygen species in the mitochondria)
Names used: clk-1; COQ7

Takahashi, M.; Asaumi, S.; Honda, S.; Suzuki, Y.; Nakai, D.; Kuroyanagi, H.; Shimizu, T.; Honda, Y.; Shirasawa, T. Mouse coq7/clk-1 orthologue rescued slowed rhythmic behavior and extended life span of clk-1 longevity mutant in Caenorhabditis elegans (2001), Biochem. Biophys. Res. Commun., 286, 534-540 .
Organisms: Mus musculus
Protein: Coq7 (P97478)
Function: physiological function (transgenic expression of mouse CoQ7 in Caenorhabditis elegans completely rescues the slowed rhythmic behaviors of Clk-1 mutants such as defecation. In life-span analysis, transgenic expression reverts the extended life span of Clk-1 to a comparable level with wild-type control)
Localisation: mitochondrion
Source tissue: heart (COQ7 is highly expressed in tissues with high energy demand such as heart, muscle, liver, and kidney); kidney (COQ7 is highly expressed in tissues with high energy demand such as heart, muscle, liver, and kidney); liver (COQ7 is highly expressed in tissues with high energy demand such as heart, muscle, liver, and kidney); muscle (COQ7 is highly expressed in tissues with high energy demand such as heart, muscle, liver, and kidney)
Post-translational modification: proteolytic modification (COQ7 is targeted to mitochondria where it is processed to mature form)
Names used: COQ7

Nakai, D.; Yuasa, S.; Takahashi, M.; Shimizu, T.; Asaumi, S.; Isono, K.; Takao, T.; Suzuki, Y.; Kuroyanagi, H.; Hirokawa, K.; Koseki, H.; Shirsawa, T. Mouse homologue of coq7/clk-1, longevity gene in Caenorhabditis elegans, is essential for coenzyme Q synthesis, maintenance of mitochondrial integrity, and neurogenesis (2001), Biochem. Biophys. Res. Commun., 289, 463-471 .
Organisms: Mus musculus
Protein: Coq7 (P97478)
Function: physiological function (COQ7-deficient mouse embryos fail to survive beyond embryonic day 10.5, exhibit small-sized body and delayed embryogenesis. COQ7-deficient neuroepithelial cells fail to show the radial arrangement in the developing cerebral wall, aborting neurogenesis at E10.5. The enlarged mitochondria with vesicular cristae and enlarged lysosomes fill with disrupted membranes, which is consistent with mitochondriopathy. COQ7-deficient embryos fail to synthesize CoQ9, but instead yield demethoxyubiquinone 9)
Names used: COQ7

Rea, S. CLK-1/Coq7p is a DMQ mono-oxygenase and a new member of the di-iron carboxylate protein family (2001), FEBS Lett., 509, 389-394 .
Organisms: Rattus norvegicus
Protein: Coq7 (Q63619)
Crystal structure: homology modeling of structure and comparison with proteins of Saccharomyces cerevisiae and Caenorhabditis elegans. Enzyme is a 2-polyprenyl-3-methyl-6-methoxy-1,4-benzoquinone monooxygenase
Names used: COQ7

Adachi, A.; Shinjyo, N.; Fujita, D.; Miyoshi, H.; Amino, H.; Watanabe, Y.i.; Kita, K. Complementation of Escherichia coli ubiF mutation by Caenorhabditis elegans CLK-1, a product of the longevity gene of the nematode worm (2003), FEBS Lett., 543, 174-178 .
Organisms: Caenorhabditis elegans, Caenorhabditis elegans Bristol 2
Protein: clk-1 (P48376) [Caenorhabditis elegans, Caenorhabditis elegans Bristol 2]
Function: physiological function (a plasmid encoding CLK-1 supports aerobic respiration on a nonfermentable carbon source of the Escherichia coli ubiF mutant strain and rescues the ability to synthesize ubiquinone) [Caenorhabditis elegans]
Names used: clk-1 [Caenorhabditis elegans]

Kwon, O.; Kotsakis, A.; Meganathan, R. Ubiquinone (coenzyme Q) biosynthesis in Escherichia coli Identification of the ubiF gene (2000), FEMS Microbiol. Lett., 186, 157-161 .
Organisms: Escherichia coli
Protein: ubiF (P75728)
Natural substrates and products: 6-methoxy-3-methyl-2-all-trans-octaprenyl-1,4-benzoquinol + a reduced electron acceptor + oxygen -> 3-demethylubiquinol-8 + H2O + an oxidized electron acceptor
Subunits: * 42953, calculated
pI: 6.6 (calculated)
Names used: ubiF

Young, I.; McCann, L.; Stroobant, P.; Gibson, F. Characterization and genetic analysis of mutant strains of Escherichia coli K-12 accumulating the biquinone precursors 2-octaprenyl-6-methoxy-1,4-benzoquinone and 2-octaprenyl-3-methyl-6-methoxy-1,4-benzoquinone (1971), J. Bacteriol., 105, 769-778 .
Organisms: Escherichia coli
Function: physiological function (mutation lacking UbiF activity accumulate 2-octaprenyl-3-methyl-6-methoxy-1,4-benzoquinone)
Expression: the ubiF gene is located close to minute 16 by cotransduction with the lip, gltA, and entA genes

Marbois, B.; Clarke, C. The COQ7 gene encodes a protein in Saccharomyces cerevisiae necessary for ubiquinone biosynthesis (1996), J. Biol. Chem., 271, 2995-3004 .
Organisms: Saccharomyces cerevisiae
Protein: CAT5 (P41735)
Function: physiological function (deletion of the chromosomal Coq7 gene generates respiration defective yeast mutants deficient in ubiquinone. Coq mutants accumulate an early intermediate in the ubiquinone biosynthetic pathway, 3-hexaprenyl-4-hydroxybenzoate)
Localisation: mitochondrion

Stenmark, P.; Gruenler, J.; Mattsson, J.; Sindelar, P.J.; Nordlund, P.; Berthold, D.A. A new member of the family of di-iron carboxylate proteins. Coq7 (clk-1), a membrane-bound hydroxylase involved in ubiquinone biosynthesis (2001), J. Biol. Chem., 276, 33297-33300 .
Organisms: Pseudomonas aeruginosa
Protein: coq7 (Q9I5R6)
Metals and ions: Iron (active site of the Coq7 model shows a typical di-iron center, with each Fe atom chelated by one histidine and one terminal carboxylate ligand)
Function: physiological function (the gene complements an Escherichia coli mutant that lacks 5-demethoxyubiquinone hydroxylase UbiF)
Localisation: membrane
Crystal structure: homology moldeing based on the Escherichia coli bacterioferritin structure. In the structural model, 14 of the 15 completely conserved residues in Coq7 cluster in a region surrounding the active site
Names used: 2-nonaprenyl-3-methyl-6-methoxy-1,4-benzoquinol hydroxylase; COQ7

Jonassen, T.; Davis, D.E.; Larsen, P.L.; Clarke, C.F. Reproductive fitness and quinone content of Caenorhabditis elegans clk-1 mutants fed coenzyme Q isoforms of varying length (2003), J. Biol. Chem., 278, 51735-51742 .
Organisms: Saccharomyces cerevisiae
Protein: CAT5 (P41735)
Function: physiological function (enzyme is directly involved in ubiquinone biosynthesis. The defect in gluconeogenic gene activation in Coq7/Cat5 null mutants is a general consequence of a defect in respiration)
Localisation: mitochondrion (mitochondrial inner membrane protein)
Names used: Cat5; COQ7

Tran, U.; Marbois, B.; Gin, P.; Gulmezian, M.; Jonassen, T.; Clarke, C. Complementation of Saccharomyces cerevisiae coq7 mutants by mitochondrial targeting of the Escherichia coli UbiF polypeptide Two functions of yeast Coq7 polypeptide in coenzyme Q biosynthesis (2006), J. Biol. Chem., 281, 16401-16409 .
Organisms: Saccharomyces cerevisiae
Natural substrates and products: 6-methoxy-3-methyl-2-(all-trans-polyprenyl)-1,4-benzoquinol + a reduced acceptor + O2 -> 3-demethylubiquinol + acceptor + H2O
Function: physiological function (the Escherichia coli UbiF gene expressed at low copy restores growth of Coq7 point mutant E194K on medium containing a non-fermentable carbon source, but fails to rescue a coq7 null mutant. Expression of UbiF from a multicopy vector restores growth and coenzyme Q synthesis for both mutants, although with a higher efficiency in the point mutant. Addition of coenzyme Q to the growth media also stabilizes the Coq3 and Coq4 polypeptides in the coq7 null mutant)
Variants: E194K (mutation affects invariant residue predicted to function as ligands to the di-iron center. Mutant is respiratory defective, lacks coenzyme Q6, and accumulates relatively large amounts of demethoxycoenzyme Q6)

Vajo, Z.; King, L.M.; Jonassen, T.; Wilkin, D.J.; Ho, N.; Munnich, A.; Clarke, C.F.; Francomano, C.A. Conservation of the Caenorhabditis elegans timing gene clk-1 from yeast to human a gene required for ubiquinone biosynthesis with potential implications for aging (1999), Mamm. Genome, 10, 1000-1004 .
Organisms: Homo sapiens
Protein: COQ7 (Q99807)
Function: physiological function (the human CLK-1 gene is able to functionally complement Saccharomyces cerevisiae Coq7 deletion mutants)
Source tissue: presence of three different isoforms of Clk1 mRNA in several tissues. The isoforms differ in the amount of expression
Names used: CLK1; COQ7